# NPHS2
Organism: Homo sapiens
Identifier: Q9NP85
Protein name: Podocin

Regulation collected from pathway and interaction resources:
- Signalling regulators without a cited paper, each activates NPHS2: FYN [Wang]
- LMX1B (LIM homeobox transcription factor 1-beta) induces transcription of NPHS2 [TRRUST, DoRothEA confidence D; PMID 11956244, 11956245]
- E2F4 (Transcription factor E2F4) regulates transcription of NPHS2 [HTRIdb; PMID 17531812]
- USF1 (Upstream stimulatory factor 1) induces transcription of NPHS2 [ExTRI, NTNU.Curated, TRRUST, DoRothEA confidence D; PMID 16572591]
- hsa-miR-185 targets the mRNA of NPHS2 [miRTarBase; PMID 33977784]
- Binding partners, no direction known: CD2AP [HPRD, Wang; PMID 11733557]; KIRREL1 [HPRD, Wang; PMID 12424224]; NPHS1 [HINT, HPRD, InnateDB, Wang; PMID 11733557, 15634346, 11562357]

Intercellular roles and location: intracellular, peripheral, plasma membrane, transmembrane, transmembrane predicted